a 5'-end (5'-bismethylphospho)-ribonucleoside-RNA (cpd42844) in ModelSEED biochemistry

Formed in:
- 2 S-Adenosyl-L-methionine + a 5'-end (5'-phospho)-ribonucleoside-RNA <=> 2 S-Adenosyl-homocysteine + a 5'-end (5'-bismethylphospho)-ribonucleoside-RNA (rxn54515)
- S-Adenosyl-L-methionine + a 5'-end (5'-methylphospho)-ribonucleoside-RNA <=> S-Adenosyl-homocysteine + a 5'-end (5'-bismethylphospho)-ribonucleoside-RNA (rxn54520)